Ortholog: membrane protein required for colicin V production
KEGG ortholog K03558
Symbol: cvpA

Functional classification:
KEGG Orthology (KO) > Not Included in Pathway or Brite > Poorly characterized > General function prediction only

Genes in model organisms:
Escherichia coli K-12 MG1655: cvpA
Pseudomonas aeruginosa PAO1: PA3109

Cross-references:
COG: COG1286

References:
Nonet ML et al. The hisT-purF region of the Escherichia coli K-12 chromosome. Identification of additional genes of the hisT and purF operons. J Biol Chem 262:12209-17 (1987) PMID:3040734
